A biochemical reaction

[Equation]
S-Adenosyl-L-methionine + 6-Geranylgeranyl-2-methylbenzene-1,4-diol <=> S-Adenosyl-L-homocysteine + 6-Geranylgeranyl-2,3-dimethylbenzene-1,4-diol

[Compounds]
S-Adenosyl-L-methionine (C00019, C15H22N6O5S)
S-Adenosyl-L-homocysteine (C00021, C14H20N6O5S)
6-Geranylgeranyl-2-methylbenzene-1,4-diol (C20737, C27H40O2)
6-Geranylgeranyl-2,3-dimethylbenzene-1,4-diol (C20738, C28H42O2)

[Substrate-product pairs]
S-Adenosyl-L-methionine / S-Adenosyl-L-homocysteine (RC00003)
6-Geranylgeranyl-2-methylbenzene-1,4-diol / 6-Geranylgeranyl-2,3-dimethylbenzene-1,4-diol (RC01662)

[Pathways]
Ubiquinone and other terpenoid-quinone biosynthesis (map00130)
Metabolic pathways (map01100)
Biosynthesis of secondary metabolites (map01110)

[Modules]
Tocopherol/tocotorienol biosynthesis, homogentisate + phytyl/geranylgeranyl-PP => tocopherol/tocotorienol (M00112)

This reaction is S-adenosyl-L-methionine:6-geranylgeranyl-2-methylbenzene-1,4-diol C3-methyltransferase.
KEGG reaction R10710

[Enzymes]
2-methyl-6-phytyl-1,4-hydroquinone methyltransferase (EC 2.1.1.295)

[Orthologs]
MPBQ/MSBQ methyltransferase (VTE3, APG1, K12502): Arabidopsis APG1
MPBQ/MSBQ methyltransferase (K18534)

[Cross-references]
RHEA: 38010
